Possible Homo sapiens genes, matched automatically to the figure's text: PSAT1

Caption: Benzylisoquinoline alkaloid biosynthesis in poppy. Poppy synthesizes a variety of different benzylisoquinoline alkaloids, including noscapine, codeine and morphine. The first committed step of the noscapine pathway (boxed) is the conversion of (S)-scoulerine to (S)-tetrahydrocolumbamine by PSMT1. The enzymes encoded by the genes within the noscapine cluster are indicated in red. The gene for one of the noscapine pathway steps (tetrahydroprotoberberine cis-N-methyltransferase; TNMT) is not represented within the cluster. Unlike the rest of the pathway genes, TNMT is present and expressed in HN1, HT1 and HM1 poppy varieties and so is likely to have other functions in addition to its role in noscapine biosynthesis (). The P450 oxidoreductase fusion protein STORR, which catalyses the first step in morphinan biosynthesis in poppy – the conversion of (S)-reticuline to (R)-reticuline – is indicated in purple.
Paper: Plant metabolic clusters – from genetics to genomics. Hans-Wilhelm Nützmann, et al. New Phytol. ;211(3):771-789. PMC5449196, Fig. 3
Pathway figure: Benzylisoquinoline alkaloid biosynthesis in poppy
